MNXR120193: acetyl-CoA C-myristoyltransferase

Reaction: (9Z)-tetradecenoyl-CoA + acetyl-CoA = 3-oxo-(11Z)-hexadecenoyl-CoA + CoA
Mass and charge balanced.
Compounds:
- (9Z)-tetradecenoyl-CoA (MNXM1103805; chebi:65060), C35H56N7O17P3S, charge -4, SMILES CCCC/C=C\CCCCCCCC(=O)SCCNC(=O)CCNC(=O)[C@H](O)C(C)(C)COP(=O)([O-])OP(=O)([O-])OC[C@H]1O[C@@H](N2C=NC3=C2N=CN=C3N)[C@H](O)[C@@H]1OP(=O)([O-])[O-]
- acetyl-CoA (MNXM1104266; chebi:57288), C23H34N7O17P3S, charge -4, SMILES CC(=O)SCCNC(=O)CCNC(=O)[C@H](O)C(C)(C)COP(=O)([O-])OP(=O)([O-])OC[C@H]1O[C@@H](N2C=NC3=C2N=CN=C3N)[C@H](O)[C@@H]1OP(=O)([O-])[O-]
- 3-oxo-(11Z)-hexadecenoyl-CoA (MNXM146353; chebi:79021), C37H58N7O18P3S, charge -4, SMILES CCCC/C=C\CCCCCCCC(=O)CC(=O)SCCNC(=O)CCNC(=O)[C@H](O)C(C)(C)COP(=O)([O-])OP(=O)([O-])OC[C@H]1O[C@@H](N2C=NC3=C2N=CN=C3N)[C@H](O)[C@@H]1OP(=O)([O-])[O-]
- CoA (MNXM727276; chebi:57287), C21H32N7O16P3S, charge -4, SMILES CC(C)(COP(=O)([O-])OP(=O)([O-])OC[C@H]1O[C@@H](N2C=NC3=C2N=CN=C3N)[C@H](O)[C@@H]1OP(=O)([O-])[O-])[C@@H](O)C(=O)NCCC(=O)NCCS
EC numbers: 2.3.1.155 (acetyl-CoA C-myristoyltransferase)

The same reaction in each source database:
- MetaCyc RXN-16561: acetyl-CoA + (9Z)-tetradecenoyl-CoA <= coenzyme A + (11Z)-3-oxohexadecenoyl-CoA
- ModelSEED rxn47141: Acetyl-CoA + (9Z)-tetradecenoyl-CoA = CoA + (11Z)-3-oxo-hexadecenoyl-CoA
